Receptor: Chrna4
Organism: Mus musculus
Protein name: Neuronal acetylcholine receptor subunit alpha-4

Ligands in cell-cell communication lists:
1. Apoe (Apolipoprotein E): listed by Cain 2020, LIANA mouse consensus, OmniPath ligrecextra, Skelly 2018; PMID 32196115
2. Slurp1 (Secreted Ly-6/uPAR-related protein 1): listed by CellChatDB v2, LIANA mouse consensus, OmniPath ligrecextra; SLURP signalling; secreted signaling; KEGG: mmu04080; PMID 29192197
3. Slurp2 (Secreted Ly-6/uPAR domain-containing protein 2): listed by CellChatDB v2, OmniPath ligrecextra; SLURP signalling; secreted signaling; KEGG: mmu04080; PMID 27485575
4. Acetylcholine: listed by MEBOCOST; metabolite receptor; PMID 15902904
5. Ach (made or released through Chat+Slc18a3): listed by NeuronChatDB; Neurotransmitter